PACSIN1 (Homo sapiens): relations recorded in Comparative Toxicogenomics Database
Gene-to-gene relations here were derived automatically, often by joining two papers through a shared chemical. They need not mean that one gene acts on the other.

PACSIN1 has its expression controlled by EGF [PMID 24758408]; TGFB1 [PMID 30165855].
PACSIN1 is affected by 17beta-estradiol [PMID 24758408, 30165855, 31614463]; 4,4'-sulfonyldiphenol [PMID 31601247]; Arsenic [PMID 25304211]; N(alpha)-methyl-L-tryptophan [PMID 31054353]; aflatoxin B1 [PMID 27153756, 30157460]; all-trans-retinoic acid [PMID 23724009]; benzo[a]pyrene [PMID 27901495, 30157460]; bisphenol A [PMID 27257137, 35817127, 36232920]; bortezomib [PMID 20977926]; butanal [PMID 26079696]; calcitriol [PMID 21592394]; entinostat [PMID 27188386]; fulvestrant [PMID 31601247]; hydrogen peroxide [PMID 20044591]; ivermectin [PMID 32959892]; paracetamol [PMID 22230336]; propanal [PMID 26079696]; silicon dioxide [PMID 25895662]; sodium arsenite [PMID 29301061]; sunitinib [PMID 31533062]; testosterone [PMID 21592394]; thimerosal [PMID 27188386]; trichostatin A [PMID 24935251, 28542535]; valproic acid [PMID 24935251, 28001369, 29154799].